Organism: Mycoplasma genitalium G37
Source: MgenCyc 16.0

The pathway described above is: formylTHF biosynthesis II

Identifier: PWY_3841
Pathway class: Pathway
